EC 1.14.18.12: 2-hydroxy fatty acid dioxygenase

Reaction catalysed:
- a (2R)-2-hydroxy Cn-fatty acid + O2 = a Cn-1-fatty acid + H2O + CO2
Comments:
- Requires Fe(II).
- The enzyme, characterized from yeast, is involved in phytosphingosine metabolism.
- The reaction is mediated by iron(IV) peroxide and results in the release of a water molecule and a carbon dioxide molecule, shortening the substrate by a single carbon atom and forming an odd-numbered fatty acid.
- Both oxygen atoms of the original carboxylate group are released -one as the leaving water molecule, the other as one of the oxygens of the carbon dioxide molecule.
- The two oxygen atoms in the newly-formed carboxylate originate from the 2-hydroxy group and from molecular oxygen, respectively.
- The other oxygen atom of the molecular oxygen is incorporated into the leaving CO2 molecule.
- The enzyme from the yeast Saccharomyces cerevisiae is active at least toward C14 to C26 2-hydroxy fatty acids, but not against C8 2-hydroxy fatty acid.
Class: Oxidoreductases (EC 1.-.-.-) > Acting on paired donors, with incorporation or reduction of molecular oxygen. The oxygen incorporated need not be derived from O2 (EC 1.14.-.-) > With another compound as one donor, and incorporation of one atom of oxygen (EC 1.14.18.-)
Rhea reactions: (R)-2-hydroxyhexadecanoate + O2 = pentadecanoate + CO2 + H2O (RHEA:62404)
Cofactors recorded on its proteins: Fe(2+) (2)

Swiss-Prot proteins (2 in 2 organisms):
- Saccharomyces cerevisiae (strain ATCC 204508 / S288c) (Baker's yeast): MPO1 (P25338)
- Schizosaccharomyces pombe (strain 972 / ATCC 24843) (Fission yeast): mpo1 (O13737)
